# COIL
Type: protein
Organism: Homo sapiens
Identifier: P38432
Protein name: Coilin

Curated causal relations that act on it:
CDK2 (Cyclin-dependent kinase 2) up-regulates COIL by phosphorylation at Ser184 (NEEAKRKsPKKKEKC); acting in CyclinE/CDK2.
  Evidence (PMID 11102515; Homo sapiens): In particular, we have recently found that the cdk2/cyclin e complex can phosphorylate coilin in vitro . there is but a single consensus cdk2/cyclin e phosphorylation site in coilin, located at serine 184. when serine 184 was mutated to an alanine (s184a), mimicking a dephosphorylated state, a nucleolar mislocalization similar to that of gfp-coilin(1 _248) was observed

CyclinE/CDK2 (complex: CCNE2, CDK2) up-regulates COIL by phosphorylation at Ser184 (NEEAKRKsPKKKEKC).
  Evidence (PMID 11102515; Homo sapiens, HeLa cell, neuron): In particular, we have recently found that the cdk2/cyclin e complex can phosphorylate coilin in vitro . there is but a single consensus cdk2/cyclin e phosphorylation site in coilin, located at serine 184. when serine 184 was mutated to an alanine (s184a), mimicking a dephosphorylated state, a nucleolar mislocalization similar to that of gfp-coilin(1__ _248) was observed

VRK1 (Serine/threonine-protein kinase VRK1) stabilizes COIL by phosphorylation at Ser184 (NEEAKRKsPKKKEKC).
  Evidence (PMID 26068304; Homo sapiens): The active murine VRK1, but not its kinase-dead mutant (K179E), also phosphorylates coilin in Ser184 ( xref ).